ERICH5 (Homo sapiens): relations recorded in Comparative Toxicogenomics Database
This database curates links between chemicals and genes. Its gene-to-gene pairs are inferred by rule, often only because both genes are linked to the same chemical, so the cited papers may not show a direct effect.

ERICH5 has its expression controlled by NOG [PMID 27188386].
ERICH5 is affected by CH-223191 [PMID 28655636]; N(alpha)-methyl-L-tryptophan [PMID 31054353]; S-(1,2-dichlorovinyl)-L-cysteine [PMID 35811015]; aflatoxin B1 [PMID 22100608]; benzo[a]pyrene [PMID 20106945, 27901495]; cyclosporin A [PMID 20106945, 27989131]; dorsomorphin [PMID 27188386]; hydroquinone [PMID 31256213]; lipopolysaccharide [PMID 35811015]; mercury dibromide [PMID 26272509, 27188386]; methotrexate [PMID 24449571]; methylmercury chloride [PMID 34089799]; paracetamol [PMID 21420995, 29067470]; perfluorononanoic acid [PMID 32588087]; perfluorooctane-1-sulfonic acid [PMID 32588087]; perfluorooctanoic acid [PMID 32588087]; phenylmercury acetate [PMID 26272509, 27188386]; sodium arsenite [PMID 29301061]; sunitinib [PMID 31533062]; valproic acid [PMID 23179753, 23527032, 24383497, 28001369].